HTH-type transcriptional regulator GadX (gadX, b3516, UniProt P37639)

Organism: Escherichia coli K-12 MG1655
General function: transcription, DNA-templated
Specific function: Positively regulates the expression of about fifteen genes involved in acid resistance such as gadA, gadB and gadC. Depending on the conditions (growth phase and medium), can repress gadW.

Gene Ontology
Function: cellular response to DNA damage stimulus; sequence-specific DNA binding; sequence-specific DNA binding transcription factor activity; transcription, DNA-templated